Automatic matches of the figure's words to Homo sapiens gene names (unchecked): MAT1A, MTHFR, BHMT, HLA-DRB1, CBS

Caption: One carbon metabolism is a collection of cyclical metabolic pathways that orchestrates myriad metabolic processes. The one carbon pathway is comprised of the folate cycle and the methionine cycle. Folate enters the pathway through a two-step reaction that generates tetrahydrofolate (THF) with the dihydrofolate reductase enzyme (DHFR). Within the methionine cycle, dietary methionine is catabolized by methionine adenosyltransferase 2A or 1A (MAT2A/MAT1A) to produce the universal methyl donor S-adenosylmethionine (SAM). Upon substrate methylation, SAM is converted to S-adenosylhomocysteine (SAH) and then converted by adenosylhomocysteinase (AHCY) to homocysteine (Hcy). The methionine cycle is completed by the conversion of Hcy back to methionine by methionine synthase (MS). Alternatively, Hcy can fed into the transsulfuration pathway for glutathione synthesis and redox metabolism using vitamin B6-dependent enzymes. The methionine salvage pathway also sparks off the methionine cycle to produce the by-product methylthioadenosine (MTA) from methionine for polyamine biosynthesis. Figure made with BioRender.
Paper: Simplifying the B Complex: How Vitamins B6 and B9 Modulate One Carbon Metabolism in Cancer and Beyond. Carolina N. Franco, et al. Metabolites. 2022 Oct;12(10):961. PMC9609401, F1
Pathway figure: Simplifying the B Complex: How Vitamins B6 and B9 Modulate One Carbon Metabolism in Cancer and Beyond
